LYL1 (LYL1 basic helix-loop-helix family member)
Homo sapiens, OmniPath curated transcription factor targets

Targets, with the resources that list them (4):
- ANGPT2 (angiopoietin 2): CollecTRI, DoRothEA, ExTRI, SIGNOR, TRRUST; PMID 22792348
- ERG (ETS transcription factor ERG): CollecTRI, DoRothEA, ExTRI, NTNU.Curated, ReMap, SIGNOR, TRRUST; PMID 21536859
- NFKB1 (nuclear factor kappa B subunit 1): CollecTRI, DoRothEA, TRRUST; PMID 10023675
- STMN1 (stathmin 1): CollecTRI, DoRothEA, ExTRI, TRRUST; PMID 23000483
